One subsystem of iLF82_1304, a genome-scale metabolic model of Escherichia coli LF82: 11 reactions and 27 genes.

- Acetate + ATP ⇌ Acetyl phosphate + ADP in the cytosol. Acetate kinase (EC 2.7.2.15, 2.7.2.1), encoded by tdcD [LF82_2233] or ackA [LF82_0017] or purT [LF82_1785].
- Acetyl-CoA + Phosphate ⇌ Acetyl phosphate + Coenzyme A in the cytosol. Phosphotransacetylase (EC 2.3.1.8), encoded by pta [LF82_1763] or eutD [LF82_0583].
- Acetate + ATP + Coenzyme A → Acetyl-CoA + AMP + Diphosphate in the cytosol. Acetyl-CoA synthetase (EC 6.2.1.1), encoded by acs [LF82_0030].
- Acetaldehyde + Coenzyme A + Nicotinamide adenine dinucleotide ⇌ Acetyl-CoA + H+ + Nicotinamide adenine dinucleotide - reduced in the cytosol. Acetaldehyde dehydrogenase (acetylating) (EC 1.2.1.10), encoded by adhE [LF82_0035].
- Coenzyme A + 2 Flavodoxin semi oxidized + Pyruvate ⇌ Acetyl-CoA + CO2 + 2 Flavodoxin reduced + H+ in the cytosol. Pyruvate synthase, encoded by (fldA [LF82_0676] and ydbK [LF82_2789]) or (fldB [LF82_0677] and ydbK [LF82_2789]).
- Ethanol + Nicotinamide adenine dinucleotide ⇌ Acetaldehyde + H+ + Nicotinamide adenine dinucleotide - reduced in the cytosol. Alcohol dehydrogenase (ethanol) (EC 1.1.1.71, 1.1.1.1), encoded by adhP [LF82_0036] or adhE [LF82_0035] or frmA [LF82_0737].
- D-Lactate + Nicotinamide adenine dinucleotide ⇌ H+ + Nicotinamide adenine dinucleotide - reduced + Pyruvate in the cytosol. D-lactate dehydrogenase (EC 1.1.1.28), encoded by dld [LF82_0496] or ldhA [LF82_1173].
- Coenzyme A + Pyruvate → Acetyl-CoA + Formate in the cytosol. Pyruvate formate lyase (EC 2.3.1.54), encoded by (pflA [LF82_1621] and tdcE [LF82_2234]) or (pflD [LF82_1624] and pflC [LF82_1623]) or ((pflA [LF82_1621] and tdcE [LF82_2234]) and yfiD [LF82_3111]).
- Formate + H+ → CO2 + Hydrogen in the cytosol. Formate-hydrogen lyase, encoded by fdhF [LF82_0629] and (hycG [LF82_1069] and hycF [LF82_1068] and hycE [LF82_1067] and hycD [LF82_1066] and hycC [LF82_1065] and hycB [LF82_1064]). Closed in the default model.
- Coenzyme A + Flavodoxin (oxidized) - obsolete + H+ + Pyruvate → Acetyl-CoA + CO2 + Flavodoxin (reduced) - obsolete in the cytosol. Pyruvate flavodoxin oxidoreductase (EC 1.2.7.-, 1.2.7.1), encoded by (fldA [LF82_0676] and ydbK [LF82_2789]) or (fldB [LF82_0677] and ydbK [LF82_2789]).
- H+ + Oxaloacetate → CO2 + Pyruvate in the cytosol. Oxaloacetate decarboxylase (EC 4.1.1.3, 1.1.1.38, 1.1.1.40), encoded by eda [LF82_0546].

Subsystem: Pyruvate Metabolism